MNXR172492: reaction in the MetaNetX namespace

Reaction: Rab3A-GDP (MNXM1099950) + phosphate (MNXM9) = Rab3A-GTP (MNXM1099951) + H2O (WATER)
Not balanced or not checked.
Compounds:
- Rab3A-GDP (MNXM1099950; sabiorkM:30520)
- phosphate (MNXM9; chebi:43474), HO4P, charge -2, SMILES [H]OP(=O)([O-])[O-]
- Rab3A-GTP (MNXM1099951; sabiorkM:30521)
- H2O (WATER; mnx:WATER), H2O, charge 0, SMILES [H]O[H]

The same reaction in each source database:
- SABIO-RK 14656: H2O + Rab3A-GTP = Phosphate + Rab3A-GDP
